Ext1 (MGI:MGI:894663)
Organism: Mus musculus
Type: Gene Ontology causal activity model

Annotated activities:
- Ext1 acts causally upstream of or within mesoderm development [PMID 10926768]
- Ext1 acts causally upstream of or within brain development [PMID 14605369]
- Ext1 acts causally upstream of or within embryonic skeletal joint development [PMID 21185280]
- Ext1 acts causally upstream of or within gastrulation [PMID 10926768]
- Ext1 acts causally upstream of or within olfactory bulb development [PMID 14605369]
- Ext1 acts causally upstream of or within endoderm development [PMID 10926768]
- Ext1 acts causally upstream of or within axon guidance [PMID 14605369]